Nucb2 (MGI:MGI:1858179)
GO-CAM causal activity model. Organism: Mus musculus.

Annotated activities:
- Nucb2 has calcium ion binding [PMID 10915798]
- Nucb2 acts causally upstream of or within intracellular calcium ion homeostasis [PMID 10915798]
Other statements:
- Nucb2 (located in cytoplasm) [PMID 10915798]
- Nucb2 (located in endoplasmic reticulum) [PMID 10915798]
- Nucb2 (located in nuclear outer membrane) [PMID 10915798]
- Nucb2 (located in nucleus) [PMID 10915798]